MNXR151617: 2-Inosose dehydratase

Reaction: 5-dehydro-2-deoxy-D-gluconate (MNXM1102163) = D-2,3-Diketo 4-deoxy-epi-inositol (MNXM726869) + H2O (WATER)
Not balanced or not checked.
Compounds:
- 5-dehydro-2-deoxy-D-gluconate (MNXM1102163; chebi:16669), C6H9O6, charge -1, SMILES O=C([O-])C[C@@H](O)[C@H](O)C(=O)CO
- D-2,3-Diketo 4-deoxy-epi-inositol (MNXM726869; biggM:dkdi)
- H2O (WATER; mnx:WATER), H2O, charge 0, SMILES [H]O[H]
EC numbers: 4.2.1.44 (myo-inosose-2 dehydratase)

The same reaction in each source database:
- BiGG 2INSD (2-Inosose dehydratase): H2O H2O + D-2,3-Diketo 4-deoxy-epi-inositol = 2-Inosose
